Glycosylphosphatidylinositol (GPI)-anchor biosynthesis in Cricetulus griseus
Subsystem of iCHOv1_DG44, a genome-scale metabolic model of Cricetulus griseus. It holds 3 reactions and 3 genes.
The model file names no subsystems; reactions are grouped by the subsystem or pathway that their identifiers have in BiGG, VMH, KEGG or MetaCyc, so a group may be only a fragment of its pathway.

1. GlcN-acylPI mannosyltransferase, endoplasmic reticulum
   Dolichyl phosphate D mannose C21H38O9P + Glucosaminyl-acylphosphatidylinositol => Dolichol phosphate C15H27O4P + H+ + Mannosyl-glucosaminyl-acylphosphatidylinositiol (H2)  (endoplasmic reticulum)
   Genes: Pigm and Pigx

2. H2 mannosyltransferase, endoplasmic reticulum
   Dolichyl phosphate D mannose C21H38O9P + Mannosyl-glucosaminyl-acylphosphatidylinositiol (H2) => Dolichol phosphate C15H27O4P + H+ + Dimannosyl-glucosaminyl-acylphosphatidylinositol (H3)  (endoplasmic reticulum)
   Genes: Pigv

3. H5 mannosyltransferase, endoplasmic reticulum
   Dolichyl phosphate D mannose C21H38O9P + Phosphoethanolaminyl-mannosyl-glucosylaminyl-acylphosphatidylinositol (H5) => Dolichol phosphate C15H27O4P + H+ + (mannosyl),(phosphoethanolaminyl)-mannosyl-glucosylaminyl-acylphosphatidylinositol (B)  (endoplasmic reticulum)
   Genes: Pigv